Terazosin
Bos taurus, Comparative Toxicogenomics Database, MeSH C041226

Terazosin binds to protein:
- ADRA1A (PMID 9294627)
